Subunit: HS3ST3A1
Organism: Homo sapiens

Complexes listed under this subunit:
1. HS3ST3A1 x2 [PDB; PDB:6xl8, PDB:1t8u, PDB:1t8t, PDB:6xkg]